One subsystem of Recon3D, a genome-scale metabolic model of Homo sapiens, version 3.01: 24 reactions and 1 gene.

1. HMR_5169, EC 2.3.1.26
   1140 H2O + 855 ATP + 4 L-Tyrosyl-tRNA(Tyr) + 21 L-Alanyl-tRNA(Ala) + 20 L-Arginyl-tRNA(Arg) + 11 L-Asparaginyl-tRNA(Asn) + 10 L-Aspartyl-tRNA(Asp) + 5 L-Cysteinyl-tRNA(Cys) + 17 Glutaminyl-tRNA + 22 L-Glutamyl-tRNA(Glu) + 21 Glycyl-tRNA(Gly) + 6 L-Histidyl-tRNA(His) + 10 L-Isoleucyl-tRNA(Ile) + 31 L-Leucyl-tRNA(Leu) + 19 L-Lysyl-tRNA(Lys) + 12 L-Methionyl-tRNA(Met) + 6 L-Phenylalanyl-tRNA(Phe) + 12 L-Prolyl-tRNA(Pro) + 20 L-Seryl-tRNA(Ser) + 12 L-Threonyl-tRNA(Thr) + 5 L-Tryptophanyl-tRNA(Trp) + 21 L-Valyl-tRNA(Val) => 855 ADP + 855 Orthophosphate + Star + 4 TRNA(Tyr) + 21 TRNA(Ala) + 20 TRNA(Arg) + 11 TRNA(Asn) + 10 TRNA(Asp) + 5 TRNA(Cys) + 17 TRNA(Gln) + 22 TRNA(Glu) + 21 TRNA(Gly) + 6 TRNA(His) + 10 TRNA(Ile) + 31 TRNA(Leu) + 19 TRNA(Lys) + 12 TRNA(Met) + 6 TRNA(Phe) + 12 TRNA(Pro) + 20 TRNA(Ser) + 12 TRNA(Thr) + 5 TRNA(Trp) + 21 TRNA(Val)  (cytosol)

2. HMR_5170, EC 2.3.1.26
   772 H2O + 579 ATP + 4 L-Tyrosyl-tRNA(Tyr) + 10 L-Alanyl-tRNA(Ala) + 4 L-Arginyl-tRNA(Arg) + 3 L-Asparaginyl-tRNA(Asn) + 9 L-Aspartyl-tRNA(Asp) + 8 L-Cysteinyl-tRNA(Cys) + 4 Glutaminyl-tRNA + 11 L-Glutamyl-tRNA(Glu) + 13 Glycyl-tRNA(Gly) + 3 L-Histidyl-tRNA(His) + 12 L-Isoleucyl-tRNA(Ile) + 28 L-Leucyl-tRNA(Leu) + 11 L-Lysyl-tRNA(Lys) + 4 L-Methionyl-tRNA(Met) + 5 L-Phenylalanyl-tRNA(Phe) + 19 L-Prolyl-tRNA(Pro) + 20 L-Seryl-tRNA(Ser) + 10 L-Threonyl-tRNA(Thr) + 3 L-Tryptophanyl-tRNA(Trp) + 12 L-Valyl-tRNA(Val) => 579 ADP + 579 Orthophosphate + 4 TRNA(Tyr) + 10 TRNA(Ala) + 4 TRNA(Arg) + 3 TRNA(Asn) + 9 TRNA(Asp) + 8 TRNA(Cys) + 4 TRNA(Gln) + 11 TRNA(Glu) + 13 TRNA(Gly) + 3 TRNA(His) + 12 TRNA(Ile) + 28 TRNA(Leu) + 11 TRNA(Lys) + 4 TRNA(Met) + 5 TRNA(Phe) + 19 TRNA(Pro) + 20 TRNA(Ser) + 10 TRNA(Thr) + 3 TRNA(Trp) + 12 TRNA(Val) + Gm2A  (cytosol)

3. HMR_5171, EC 2.3.1.26
   1300 H2O + 975 ATP + 14 L-Tyrosyl-tRNA(Tyr) + 38 L-Alanyl-tRNA(Ala) + 23 L-Arginyl-tRNA(Arg) + 5 L-Asparaginyl-tRNA(Asn) + 14 L-Aspartyl-tRNA(Asp) + 6 L-Cysteinyl-tRNA(Cys) + 7 Glutaminyl-tRNA + 15 L-Glutamyl-tRNA(Glu) + 28 Glycyl-tRNA(Gly) + 10 L-Histidyl-tRNA(His) + 6 L-Isoleucyl-tRNA(Ile) + 37 L-Leucyl-tRNA(Leu) + 14 L-Lysyl-tRNA(Lys) + 14 L-Methionyl-tRNA(Met) + 10 L-Phenylalanyl-tRNA(Phe) + 26 L-Prolyl-tRNA(Pro) + 25 L-Seryl-tRNA(Ser) + 10 L-Threonyl-tRNA(Thr) + 3 L-Tryptophanyl-tRNA(Trp) + 20 L-Valyl-tRNA(Val) => 975 ADP + 975 Orthophosphate + 14 TRNA(Tyr) + 38 TRNA(Ala) + 23 TRNA(Arg) + 5 TRNA(Asn) + 14 TRNA(Asp) + 6 TRNA(Cys) + 7 TRNA(Gln) + 15 TRNA(Glu) + 28 TRNA(Gly) + 10 TRNA(His) + 6 TRNA(Ile) + 37 TRNA(Leu) + 14 TRNA(Lys) + 14 TRNA(Met) + 10 TRNA(Phe) + 26 TRNA(Pro) + 25 TRNA(Ser) + 10 TRNA(Thr) + 3 TRNA(Trp) + 20 TRNA(Val) + Apocytochrome-C  (cytosol)

4. HMR_5173, EC 2.3.1.26
   1872 H2O + 1404 ATP + 14 L-Tyrosyl-tRNA(Tyr) + 31 L-Alanyl-tRNA(Ala) + 19 L-Arginyl-tRNA(Arg) + 19 L-Asparaginyl-tRNA(Asn) + 27 L-Aspartyl-tRNA(Asp) + 19 L-Cysteinyl-tRNA(Cys) + 16 Glutaminyl-tRNA + 34 L-Glutamyl-tRNA(Glu) + 28 Glycyl-tRNA(Gly) + 13 L-Histidyl-tRNA(His) + 29 L-Isoleucyl-tRNA(Ile) + 47 L-Leucyl-tRNA(Leu) + 33 L-Lysyl-tRNA(Lys) + 15 L-Methionyl-tRNA(Met) + 22 L-Phenylalanyl-tRNA(Phe) + 20 L-Prolyl-tRNA(Pro) + 37 L-Seryl-tRNA(Ser) + 18 L-Threonyl-tRNA(Thr) + 27 L-Valyl-tRNA(Val) => 1404 ADP + 1404 Orthophosphate + 14 TRNA(Tyr) + 31 TRNA(Ala) + 19 TRNA(Arg) + 19 TRNA(Asn) + 27 TRNA(Asp) + 19 TRNA(Cys) + 16 TRNA(Gln) + 34 TRNA(Glu) + 28 TRNA(Gly) + 13 TRNA(His) + 29 TRNA(Ile) + 47 TRNA(Leu) + 33 TRNA(Lys) + 15 TRNA(Met) + 22 TRNA(Phe) + 20 TRNA(Pro) + 37 TRNA(Ser) + 18 TRNA(Thr) + 27 TRNA(Val) + PPARA (EnsG00000186951)  (cytosol)

5. HMR_5174, EC 2.3.1.26
   1900 H2O + 1425 ATP + 17 L-Tyrosyl-tRNA(Tyr) + 34 L-Alanyl-tRNA(Ala) + 22 L-Arginyl-tRNA(Arg) + 20 L-Asparaginyl-tRNA(Asn) + 22 L-Aspartyl-tRNA(Asp) + 10 L-Cysteinyl-tRNA(Cys) + 13 Glutaminyl-tRNA + 31 L-Glutamyl-tRNA(Glu) + 32 Glycyl-tRNA(Gly) + 16 L-Histidyl-tRNA(His) + 25 L-Isoleucyl-tRNA(Ile) + 38 L-Leucyl-tRNA(Leu) + 35 L-Lysyl-tRNA(Lys) + 7 L-Methionyl-tRNA(Met) + 21 L-Phenylalanyl-tRNA(Phe) + 20 L-Prolyl-tRNA(Pro) + 43 L-Seryl-tRNA(Ser) + 25 L-Threonyl-tRNA(Thr) + 9 L-Tryptophanyl-tRNA(Trp) + 35 L-Valyl-tRNA(Val) => 1425 ADP + 1425 Orthophosphate + 9 L-Tryptophan + 17 TRNA(Tyr) + 34 TRNA(Ala) + 22 TRNA(Arg) + 20 TRNA(Asn) + 22 TRNA(Asp) + 10 TRNA(Cys) + 13 TRNA(Gln) + 31 TRNA(Glu) + 32 TRNA(Gly) + 16 TRNA(His) + 25 TRNA(Ile) + 38 TRNA(Leu) + 35 TRNA(Lys) + 7 TRNA(Met) + 21 TRNA(Phe) + 20 TRNA(Pro) + 43 TRNA(Ser) + 25 TRNA(Thr) + 35 TRNA(Val) + LPL  (cytosol)

6. HMR_5151, EC 3.1.1.4
   2436 H2O + 1827 ATP + 19 L-Tyrosyl-tRNA(Tyr) + 63 L-Alanyl-tRNA(Ala) + 27 L-Arginyl-tRNA(Arg) + 17 L-Asparaginyl-tRNA(Asn) + 36 L-Aspartyl-tRNA(Asp) + 35 L-Cysteinyl-tRNA(Cys) + 20 Glutaminyl-tRNA + 62 L-Glutamyl-tRNA(Glu) + 13 Glycyl-tRNA(Gly) + 16 L-Histidyl-tRNA(His) + 9 L-Isoleucyl-tRNA(Ile) + 64 L-Leucyl-tRNA(Leu) + 60 L-Lysyl-tRNA(Lys) + 7 L-Methionyl-tRNA(Met) + 35 L-Phenylalanyl-tRNA(Phe) + 24 L-Prolyl-tRNA(Pro) + 28 L-Seryl-tRNA(Ser) + 29 L-Threonyl-tRNA(Thr) + 2 L-Tryptophanyl-tRNA(Trp) + 43 L-Valyl-tRNA(Val) => 1827 ADP + 1827 Orthophosphate + Albumin + 19 TRNA(Tyr) + 63 TRNA(Ala) + 27 TRNA(Arg) + 17 TRNA(Asn) + 36 TRNA(Asp) + 35 TRNA(Cys) + 20 TRNA(Gln) + 62 TRNA(Glu) + 13 TRNA(Gly) + 16 TRNA(His) + 9 TRNA(Ile) + 64 TRNA(Leu) + 60 TRNA(Lys) + 7 TRNA(Met) + 35 TRNA(Phe) + 24 TRNA(Pro) + 28 TRNA(Ser) + 29 TRNA(Thr) + 2 TRNA(Trp) + 43 TRNA(Val)  (cytosol)

7. HMR_5152, EC 2.7.8.1
   1692 H2O + 1269 ATP + 9 L-Tyrosyl-tRNA(Tyr) + 34 L-Alanyl-tRNA(Ala) + 16 L-Arginyl-tRNA(Arg) + 19 L-Asparaginyl-tRNA(Asn) + 25 L-Aspartyl-tRNA(Asp) + 3 L-Cysteinyl-tRNA(Cys) + 17 Glutaminyl-tRNA + 29 L-Glutamyl-tRNA(Glu) + 16 Glycyl-tRNA(Gly) + 9 L-Histidyl-tRNA(His) + 20 L-Isoleucyl-tRNA(Ile) + 59 L-Leucyl-tRNA(Leu) + 26 L-Lysyl-tRNA(Lys) + 14 L-Methionyl-tRNA(Met) + 25 L-Phenylalanyl-tRNA(Phe) + 16 L-Prolyl-tRNA(Pro) + 30 L-Seryl-tRNA(Ser) + 29 L-Threonyl-tRNA(Thr) + 3 L-Tryptophanyl-tRNA(Trp) + 24 L-Valyl-tRNA(Val) => 1269 ADP + 1269 Orthophosphate + Antichymotrypsin + 9 TRNA(Tyr) + 34 TRNA(Ala) + 16 TRNA(Arg) + 19 TRNA(Asn) + 25 TRNA(Asp) + 3 TRNA(Cys) + 17 TRNA(Gln) + 29 TRNA(Glu) + 16 TRNA(Gly) + 9 TRNA(His) + 20 TRNA(Ile) + 59 TRNA(Leu) + 26 TRNA(Lys) + 14 TRNA(Met) + 25 TRNA(Phe) + 16 TRNA(Pro) + 30 TRNA(Ser) + 29 TRNA(Thr) + 3 TRNA(Trp) + 24 TRNA(Val)  (cytosol)

8. HMR_5153, EC 3.1.4.4
   1672 H2O + 1254 ATP + 6 L-Tyrosyl-tRNA(Tyr) + 26 L-Alanyl-tRNA(Ala) + 7 L-Arginyl-tRNA(Arg) + 19 L-Asparaginyl-tRNA(Asn) + 24 L-Aspartyl-tRNA(Asp) + 3 L-Cysteinyl-tRNA(Cys) + 18 Glutaminyl-tRNA + 32 L-Glutamyl-tRNA(Glu) + 24 Glycyl-tRNA(Gly) + 13 L-Histidyl-tRNA(His) + 20 L-Isoleucyl-tRNA(Ile) + 51 L-Leucyl-tRNA(Leu) + 34 L-Lysyl-tRNA(Lys) + 10 L-Methionyl-tRNA(Met) + 27 L-Phenylalanyl-tRNA(Phe) + 19 L-Prolyl-tRNA(Pro) + 25 L-Seryl-tRNA(Ser) + 30 L-Threonyl-tRNA(Thr) + 3 L-Tryptophanyl-tRNA(Trp) + 27 L-Valyl-tRNA(Val) => 1254 ADP + 1254 Orthophosphate + Antitrypsin + 6 TRNA(Tyr) + 26 TRNA(Ala) + 7 TRNA(Arg) + 19 TRNA(Asn) + 24 TRNA(Asp) + 3 TRNA(Cys) + 18 TRNA(Gln) + 32 TRNA(Glu) + 24 TRNA(Gly) + 13 TRNA(His) + 20 TRNA(Ile) + 51 TRNA(Leu) + 34 TRNA(Lys) + 10 TRNA(Met) + 27 TRNA(Phe) + 19 TRNA(Pro) + 25 TRNA(Ser) + 30 TRNA(Thr) + 3 TRNA(Trp) + 27 TRNA(Val)  (cytosol)

9. HMR_5154, EC 3.1.4.38
   18244 H2O + 13683 ATP + 151 L-Tyrosyl-tRNA(Tyr) + 275 L-Alanyl-tRNA(Ala) + 150 L-Arginyl-tRNA(Arg) + 247 L-Asparaginyl-tRNA(Asn) + 233 L-Aspartyl-tRNA(Asp) + 25 L-Cysteinyl-tRNA(Cys) + 230 Glutaminyl-tRNA + 298 L-Glutamyl-tRNA(Glu) + 207 Glycyl-tRNA(Gly) + 115 L-Histidyl-tRNA(His) + 285 L-Isoleucyl-tRNA(Ile) + 533 L-Leucyl-tRNA(Leu) + 357 L-Lysyl-tRNA(Lys) + 79 L-Methionyl-tRNA(Met) + 224 L-Phenylalanyl-tRNA(Phe) + 171 L-Prolyl-tRNA(Pro) + 392 L-Seryl-tRNA(Ser) + 300 L-Threonyl-tRNA(Thr) + 37 L-Tryptophanyl-tRNA(Trp) + 252 L-Valyl-tRNA(Val) => 13683 ADP + 13683 Orthophosphate + ApoB100 + 151 TRNA(Tyr) + 275 TRNA(Ala) + 150 TRNA(Arg) + 247 TRNA(Asn) + 233 TRNA(Asp) + 25 TRNA(Cys) + 230 TRNA(Gln) + 298 TRNA(Glu) + 207 TRNA(Gly) + 115 TRNA(His) + 285 TRNA(Ile) + 533 TRNA(Leu) + 357 TRNA(Lys) + 79 TRNA(Met) + 224 TRNA(Phe) + 171 TRNA(Pro) + 392 TRNA(Ser) + 300 TRNA(Thr) + 37 TRNA(Trp) + 252 TRNA(Val)  (cytosol)

10. HMR_5155, EC 3.1.4.39
   496 H2O + 372 ATP + 4 L-Tyrosyl-tRNA(Tyr) + 11 L-Alanyl-tRNA(Ala) + 9 L-Arginyl-tRNA(Arg) + L-Asparaginyl-tRNA(Asn) + 8 L-Aspartyl-tRNA(Asp) + 2 L-Cysteinyl-tRNA(Cys) + 7 Glutaminyl-tRNA + 5 L-Glutamyl-tRNA(Glu) + 6 Glycyl-tRNA(Gly) + L-Histidyl-tRNA(His) + 4 L-Isoleucyl-tRNA(Ile) + 20 L-Leucyl-tRNA(Leu) + 4 L-Lysyl-tRNA(Lys) + 5 L-Methionyl-tRNA(Met) + 3 L-Phenylalanyl-tRNA(Phe) + 9 L-Prolyl-tRNA(Pro) + 8 L-Seryl-tRNA(Ser) + 6 L-Threonyl-tRNA(Thr) + 11 L-Valyl-tRNA(Val) => 372 ADP + 372 Orthophosphate + Apo-ACP + 4 TRNA(Tyr) + 11 TRNA(Ala) + 9 TRNA(Arg) + TRNA(Asn) + 8 TRNA(Asp) + 2 TRNA(Cys) + 7 TRNA(Gln) + 5 TRNA(Glu) + 6 TRNA(Gly) + TRNA(His) + 4 TRNA(Ile) + 20 TRNA(Leu) + 4 TRNA(Lys) + 5 TRNA(Met) + 3 TRNA(Phe) + 9 TRNA(Pro) + 8 TRNA(Ser) + 6 TRNA(Thr) + 11 TRNA(Val)  (cytosol)

11. HMR_5156
   348 H2O + 261 ATP + 4 L-Tyrosyl-tRNA(Tyr) + 3 L-Alanyl-tRNA(Ala) + L-Arginyl-tRNA(Arg) + L-Asparaginyl-tRNA(Asn) + 13 L-Aspartyl-tRNA(Asp) + L-Cysteinyl-tRNA(Cys) + 3 Glutaminyl-tRNA + 9 L-Glutamyl-tRNA(Glu) + 3 Glycyl-tRNA(Gly) + L-Histidyl-tRNA(His) + 8 L-Isoleucyl-tRNA(Ile) + 10 L-Leucyl-tRNA(Leu) + 7 L-Lysyl-tRNA(Lys) + 5 L-Methionyl-tRNA(Met) + 3 L-Phenylalanyl-tRNA(Phe) + 5 L-Prolyl-tRNA(Pro) + 3 L-Seryl-tRNA(Ser) + L-Threonyl-tRNA(Thr) + 6 L-Valyl-tRNA(Val) => 261 ADP + 261 Orthophosphate + 4 TRNA(Tyr) + 3 TRNA(Ala) + TRNA(Arg) + TRNA(Asn) + 13 TRNA(Asp) + TRNA(Cys) + 3 TRNA(Gln) + 9 TRNA(Glu) + 3 TRNA(Gly) + TRNA(His) + 8 TRNA(Ile) + 10 TRNA(Leu) + 7 TRNA(Lys) + 5 TRNA(Met) + 3 TRNA(Phe) + 5 TRNA(Pro) + 3 TRNA(Ser) + TRNA(Thr) + 6 TRNA(Val) + Mitoapo-ACP  (cytosol)

12. HMR_5157, EC 2.7.8.2
   332 H2O + 249 ATP + 5 L-Alanyl-tRNA(Ala) + 4 L-Arginyl-tRNA(Arg) + L-Asparaginyl-tRNA(Asn) + 4 L-Aspartyl-tRNA(Asp) + 3 Glutaminyl-tRNA + 8 L-Glutamyl-tRNA(Glu) + 3 Glycyl-tRNA(Gly) + 4 L-Isoleucyl-tRNA(Ile) + 12 L-Leucyl-tRNA(Leu) + 9 L-Lysyl-tRNA(Lys) + 2 L-Methionyl-tRNA(Met) + 4 L-Phenylalanyl-tRNA(Phe) + 4 L-Prolyl-tRNA(Pro) + 9 L-Seryl-tRNA(Ser) + 3 L-Threonyl-tRNA(Thr) + L-Tryptophanyl-tRNA(Trp) + 7 L-Valyl-tRNA(Val) => 249 ADP + 249 Orthophosphate + ApoC1 + 5 TRNA(Ala) + 4 TRNA(Arg) + TRNA(Asn) + 4 TRNA(Asp) + 3 TRNA(Gln) + 8 TRNA(Glu) + 3 TRNA(Gly) + 4 TRNA(Ile) + 12 TRNA(Leu) + 9 TRNA(Lys) + 2 TRNA(Met) + 4 TRNA(Phe) + 4 TRNA(Pro) + 9 TRNA(Ser) + 3 TRNA(Thr) + TRNA(Trp) + 7 TRNA(Val)  (cytosol)

13. HMR_5158, EC 2.3.1.23
   404 H2O + 303 ATP + 5 L-Tyrosyl-tRNA(Tyr) + 7 L-Alanyl-tRNA(Ala) + 2 L-Arginyl-tRNA(Arg) + L-Asparaginyl-tRNA(Asn) + 4 L-Aspartyl-tRNA(Asp) + 8 Glutaminyl-tRNA + 8 L-Glutamyl-tRNA(Glu) + 5 Glycyl-tRNA(Gly) + L-Isoleucyl-tRNA(Ile) + 15 L-Leucyl-tRNA(Leu) + 6 L-Lysyl-tRNA(Lys) + 3 L-Methionyl-tRNA(Met) + 4 L-Phenylalanyl-tRNA(Phe) + 5 L-Prolyl-tRNA(Pro) + 9 L-Seryl-tRNA(Ser) + 10 L-Threonyl-tRNA(Thr) + L-Tryptophanyl-tRNA(Trp) + 7 L-Valyl-tRNA(Val) => 303 ADP + 303 Orthophosphate + ApoC2 + 5 TRNA(Tyr) + 7 TRNA(Ala) + 2 TRNA(Arg) + TRNA(Asn) + 4 TRNA(Asp) + 8 TRNA(Gln) + 8 TRNA(Glu) + 5 TRNA(Gly) + TRNA(Ile) + 15 TRNA(Leu) + 6 TRNA(Lys) + 3 TRNA(Met) + 4 TRNA(Phe) + 5 TRNA(Pro) + 9 TRNA(Ser) + 10 TRNA(Thr) + TRNA(Trp) + 7 TRNA(Val)  (cytosol)

14. HMR_5159, EC 3.1.1.4
   396 H2O + 297 ATP + 2 L-Tyrosyl-tRNA(Tyr) + 15 L-Alanyl-tRNA(Ala) + 4 L-Arginyl-tRNA(Arg) + 7 L-Aspartyl-tRNA(Asp) + 6 Glutaminyl-tRNA + 5 L-Glutamyl-tRNA(Glu) + 3 Glycyl-tRNA(Gly) + L-Histidyl-tRNA(His) + 11 L-Leucyl-tRNA(Leu) + 6 L-Lysyl-tRNA(Lys) + 3 L-Methionyl-tRNA(Met) + 4 L-Phenylalanyl-tRNA(Phe) + 3 L-Prolyl-tRNA(Pro) + 12 L-Seryl-tRNA(Ser) + 5 L-Threonyl-tRNA(Thr) + 3 L-Tryptophanyl-tRNA(Trp) + 9 L-Valyl-tRNA(Val) => 297 ADP + 297 Orthophosphate + ApoC3 + 2 TRNA(Tyr) + 15 TRNA(Ala) + 4 TRNA(Arg) + 7 TRNA(Asp) + 6 TRNA(Gln) + 5 TRNA(Glu) + 3 TRNA(Gly) + TRNA(His) + 11 TRNA(Leu) + 6 TRNA(Lys) + 3 TRNA(Met) + 4 TRNA(Phe) + 3 TRNA(Pro) + 12 TRNA(Ser) + 5 TRNA(Thr) + 3 TRNA(Trp) + 9 TRNA(Val)  (cytosol)

15. HMR_5160
   10696 H2O + 8022 ATP + 98 L-Tyrosyl-tRNA(Tyr) + 134 L-Alanyl-tRNA(Ala) + 134 L-Arginyl-tRNA(Arg) + 138 L-Asparaginyl-tRNA(Asn) + 176 L-Aspartyl-tRNA(Asp) + 48 L-Cysteinyl-tRNA(Cys) + 110 Glutaminyl-tRNA + 186 L-Glutamyl-tRNA(Glu) + 262 Glycyl-tRNA(Gly) + 62 L-Histidyl-tRNA(His) + 104 L-Isoleucyl-tRNA(Ile) + 166 L-Leucyl-tRNA(Leu) + 154 L-Lysyl-tRNA(Lys) + 48 L-Methionyl-tRNA(Met) + 98 L-Phenylalanyl-tRNA(Phe) + 114 L-Prolyl-tRNA(Pro) + 278 L-Seryl-tRNA(Ser) + 182 L-Threonyl-tRNA(Thr) + 60 L-Tryptophanyl-tRNA(Trp) + 122 L-Valyl-tRNA(Val) => 8022 ADP + 8022 Orthophosphate + Fibrinogen + 98 TRNA(Tyr) + 134 TRNA(Ala) + 134 TRNA(Arg) + 138 TRNA(Asn) + 176 TRNA(Asp) + 48 TRNA(Cys) + 110 TRNA(Gln) + 186 TRNA(Glu) + 262 TRNA(Gly) + 62 TRNA(His) + 104 TRNA(Ile) + 166 TRNA(Leu) + 154 TRNA(Lys) + 48 TRNA(Met) + 98 TRNA(Phe) + 114 TRNA(Pro) + 278 TRNA(Ser) + 182 TRNA(Thr) + 60 TRNA(Trp) + 122 TRNA(Val)  (cytosol)

16. HMR_5161, EC 2.7.10.1, 2.7.10.2, 2.7.12.1, 2.7.12.2
   1624 H2O + 1218 ATP + 21 L-Tyrosyl-tRNA(Tyr) + 30 L-Alanyl-tRNA(Ala) + 9 L-Arginyl-tRNA(Arg) + 21 L-Asparaginyl-tRNA(Asn) + 25 L-Aspartyl-tRNA(Asp) + 12 L-Cysteinyl-tRNA(Cys) + 17 Glutaminyl-tRNA + 25 L-Glutamyl-tRNA(Glu) + 31 Glycyl-tRNA(Gly) + 13 L-Histidyl-tRNA(His) + 18 L-Isoleucyl-tRNA(Ile) + 31 L-Leucyl-tRNA(Leu) + 35 L-Lysyl-tRNA(Lys) + 5 L-Methionyl-tRNA(Met) + 8 L-Phenylalanyl-tRNA(Phe) + 21 L-Prolyl-tRNA(Pro) + 18 L-Seryl-tRNA(Ser) + 22 L-Threonyl-tRNA(Thr) + 8 L-Tryptophanyl-tRNA(Trp) + 36 L-Valyl-tRNA(Val) => 1218 ADP + 1218 Orthophosphate + Haptoglobin + 21 TRNA(Tyr) + 30 TRNA(Ala) + 9 TRNA(Arg) + 21 TRNA(Asn) + 25 TRNA(Asp) + 12 TRNA(Cys) + 17 TRNA(Gln) + 25 TRNA(Glu) + 31 TRNA(Gly) + 13 TRNA(His) + 18 TRNA(Ile) + 31 TRNA(Leu) + 35 TRNA(Lys) + 5 TRNA(Met) + 8 TRNA(Phe) + 21 TRNA(Pro) + 18 TRNA(Ser) + 22 TRNA(Thr) + 8 TRNA(Trp) + 36 TRNA(Val)  (cytosol)

17. HMR_5162, EC 3.1.3.48
   3240 H2O + 2430 ATP + 30 L-Tyrosyl-tRNA(Tyr) + 37 L-Alanyl-tRNA(Ala) + 42 L-Arginyl-tRNA(Arg) + 40 L-Asparaginyl-tRNA(Asn) + 36 L-Aspartyl-tRNA(Asp) + 48 L-Cysteinyl-tRNA(Cys) + 31 Glutaminyl-tRNA + 56 L-Glutamyl-tRNA(Glu) + 62 Glycyl-tRNA(Gly) + 24 L-Histidyl-tRNA(His) + 22 L-Isoleucyl-tRNA(Ile) + 48 L-Leucyl-tRNA(Leu) + 49 L-Lysyl-tRNA(Lys) + 11 L-Methionyl-tRNA(Met) + 21 L-Phenylalanyl-tRNA(Phe) + 69 L-Prolyl-tRNA(Pro) + 56 L-Seryl-tRNA(Ser) + 61 L-Threonyl-tRNA(Thr) + 19 L-Tryptophanyl-tRNA(Trp) + 48 L-Valyl-tRNA(Val) => 2430 ADP + 2430 Orthophosphate + Plasminogen + 30 TRNA(Tyr) + 37 TRNA(Ala) + 42 TRNA(Arg) + 40 TRNA(Asn) + 36 TRNA(Asp) + 48 TRNA(Cys) + 31 TRNA(Gln) + 56 TRNA(Glu) + 62 TRNA(Gly) + 24 TRNA(His) + 22 TRNA(Ile) + 48 TRNA(Leu) + 49 TRNA(Lys) + 11 TRNA(Met) + 21 TRNA(Phe) + 69 TRNA(Pro) + 56 TRNA(Ser) + 61 TRNA(Thr) + 19 TRNA(Trp) + 48 TRNA(Val)  (cytosol)

18. HMR_5163, EC 2.8.2.20
   2488 H2O + 1866 ATP + 21 L-Tyrosyl-tRNA(Tyr) + 42 L-Alanyl-tRNA(Ala) + 44 L-Arginyl-tRNA(Arg) + 25 L-Asparaginyl-tRNA(Asn) + 35 L-Aspartyl-tRNA(Asp) + 26 L-Cysteinyl-tRNA(Cys) + 26 Glutaminyl-tRNA + 51 L-Glutamyl-tRNA(Glu) + 49 Glycyl-tRNA(Gly) + 13 L-Histidyl-tRNA(His) + 22 L-Isoleucyl-tRNA(Ile) + 51 L-Leucyl-tRNA(Leu) + 29 L-Lysyl-tRNA(Lys) + 9 L-Methionyl-tRNA(Met) + 21 L-Phenylalanyl-tRNA(Phe) + 33 L-Prolyl-tRNA(Pro) + 38 L-Seryl-tRNA(Ser) + 36 L-Threonyl-tRNA(Thr) + 14 L-Tryptophanyl-tRNA(Trp) + 37 L-Valyl-tRNA(Val) => 1866 ADP + 1866 Orthophosphate + Prothrombin + 21 TRNA(Tyr) + 42 TRNA(Ala) + 44 TRNA(Arg) + 25 TRNA(Asn) + 35 TRNA(Asp) + 26 TRNA(Cys) + 26 TRNA(Gln) + 51 TRNA(Glu) + 49 TRNA(Gly) + 13 TRNA(His) + 22 TRNA(Ile) + 51 TRNA(Leu) + 29 TRNA(Lys) + 9 TRNA(Met) + 21 TRNA(Phe) + 33 TRNA(Pro) + 38 TRNA(Ser) + 36 TRNA(Thr) + 14 TRNA(Trp) + 37 TRNA(Val)  (cytosol)

19. HMR_5164, EC 6.1.1.10
   2792 H2O + 2094 ATP + 26 L-Tyrosyl-tRNA(Tyr) + 61 L-Alanyl-tRNA(Ala) + 27 L-Arginyl-tRNA(Arg) + 34 L-Asparaginyl-tRNA(Asn) + 45 L-Aspartyl-tRNA(Asp) + 40 L-Cysteinyl-tRNA(Cys) + 17 Glutaminyl-tRNA + 42 L-Glutamyl-tRNA(Glu) + 52 Glycyl-tRNA(Gly) + 19 L-Histidyl-tRNA(His) + 15 L-Isoleucyl-tRNA(Ile) + 65 L-Leucyl-tRNA(Leu) + 58 L-Lysyl-tRNA(Lys) + 10 L-Methionyl-tRNA(Met) + 28 L-Phenylalanyl-tRNA(Phe) + 32 L-Prolyl-tRNA(Pro) + 41 L-Seryl-tRNA(Ser) + 30 L-Threonyl-tRNA(Thr) + 8 L-Tryptophanyl-tRNA(Trp) + 48 L-Valyl-tRNA(Val) => 2094 ADP + 2094 Orthophosphate + Apotransferin + 26 TRNA(Tyr) + 61 TRNA(Ala) + 27 TRNA(Arg) + 34 TRNA(Asn) + 45 TRNA(Asp) + 40 TRNA(Cys) + 17 TRNA(Gln) + 42 TRNA(Glu) + 52 TRNA(Gly) + 19 TRNA(His) + 15 TRNA(Ile) + 65 TRNA(Leu) + 58 TRNA(Lys) + 10 TRNA(Met) + 28 TRNA(Phe) + 32 TRNA(Pro) + 41 TRNA(Ser) + 30 TRNA(Thr) + 8 TRNA(Trp) + 48 TRNA(Val)  (cytosol)

20. HMR_5165
   1268 H2O + 951 ATP + 4 L-Tyrosyl-tRNA(Tyr) + 39 L-Alanyl-tRNA(Ala) + 34 L-Arginyl-tRNA(Arg) + L-Asparaginyl-tRNA(Asn) + 11 L-Aspartyl-tRNA(Asp) + 2 L-Cysteinyl-tRNA(Cys) + 32 Glutaminyl-tRNA + 40 L-Glutamyl-tRNA(Glu) + 18 Glycyl-tRNA(Gly) + 2 L-Histidyl-tRNA(His) + 2 L-Isoleucyl-tRNA(Ile) + 41 L-Leucyl-tRNA(Leu) + 13 L-Lysyl-tRNA(Lys) + 8 L-Methionyl-tRNA(Met) + 4 L-Phenylalanyl-tRNA(Phe) + 8 L-Prolyl-tRNA(Pro) + 14 L-Seryl-tRNA(Ser) + 12 L-Threonyl-tRNA(Thr) + 8 L-Tryptophanyl-tRNA(Trp) + 24 L-Valyl-tRNA(Val) => 951 ADP + 951 Orthophosphate + ApoE + 4 TRNA(Tyr) + 39 TRNA(Ala) + 34 TRNA(Arg) + TRNA(Asn) + 11 TRNA(Asp) + 2 TRNA(Cys) + 32 TRNA(Gln) + 40 TRNA(Glu) + 18 TRNA(Gly) + 2 TRNA(His) + 2 TRNA(Ile) + 41 TRNA(Leu) + 13 TRNA(Lys) + 8 TRNA(Met) + 4 TRNA(Phe) + 8 TRNA(Pro) + 14 TRNA(Ser) + 12 TRNA(Thr) + 8 TRNA(Trp) + 24 TRNA(Val)  (cytosol)

21. Procollagen C-Endopeptidase, EC 3.4.24.19
   1068 H2O + 801 ATP + 7 L-Tyrosyl-tRNA(Tyr) + 23 L-Alanyl-tRNA(Ala) + 17 L-Arginyl-tRNA(Arg) + 5 L-Asparaginyl-tRNA(Asn) + 16 L-Aspartyl-tRNA(Asp) + 19 Glutaminyl-tRNA + 30 L-Glutamyl-tRNA(Glu) + 11 Glycyl-tRNA(Gly) + 6 L-Histidyl-tRNA(His) + 41 L-Leucyl-tRNA(Leu) + 22 L-Lysyl-tRNA(Lys) + 4 L-Methionyl-tRNA(Met) + 8 L-Phenylalanyl-tRNA(Phe) + 10 L-Prolyl-tRNA(Pro) + 16 L-Seryl-tRNA(Ser) + 12 L-Threonyl-tRNA(Thr) + 5 L-Tryptophanyl-tRNA(Trp) + 15 L-Valyl-tRNA(Val) => 801 ADP + 801 Orthophosphate + Apoa1 + 7 TRNA(Tyr) + 23 TRNA(Ala) + 17 TRNA(Arg) + 5 TRNA(Asn) + 16 TRNA(Asp) + 19 TRNA(Gln) + 30 TRNA(Glu) + 11 TRNA(Gly) + 6 TRNA(His) + 41 TRNA(Leu) + 22 TRNA(Lys) + 4 TRNA(Met) + 8 TRNA(Phe) + 10 TRNA(Pro) + 16 TRNA(Ser) + 12 TRNA(Thr) + 5 TRNA(Trp) + 15 TRNA(Val)  (cytosol)
   Genes: BMP1

22. HMR_5167, EC 2.4.2.31
   420 H2O + 315 ATP + L-Tyrosyl-tRNA(Tyr) + 8 L-Alanyl-tRNA(Ala) + 3 L-Asparaginyl-tRNA(Asn) + 7 L-Aspartyl-tRNA(Asp) + 5 L-Cysteinyl-tRNA(Cys) + 5 Glutaminyl-tRNA + 10 L-Glutamyl-tRNA(Glu) + 5 Glycyl-tRNA(Gly) + L-Histidyl-tRNA(His) + 4 L-Isoleucyl-tRNA(Ile) + 6 L-Leucyl-tRNA(Leu) + 12 L-Lysyl-tRNA(Lys) + 3 L-Methionyl-tRNA(Met) + 9 L-Phenylalanyl-tRNA(Phe) + 3 L-Prolyl-tRNA(Pro) + 7 L-Seryl-tRNA(Ser) + 4 L-Threonyl-tRNA(Thr) + L-Tryptophanyl-tRNA(Trp) + 11 L-Valyl-tRNA(Val) => 315 ADP + 315 Orthophosphate + Reduced Thioredoxin + TRNA(Tyr) + 8 TRNA(Ala) + 3 TRNA(Asn) + 7 TRNA(Asp) + 5 TRNA(Cys) + 5 TRNA(Gln) + 10 TRNA(Glu) + 5 TRNA(Gly) + TRNA(His) + 4 TRNA(Ile) + 6 TRNA(Leu) + 12 TRNA(Lys) + 3 TRNA(Met) + 9 TRNA(Phe) + 3 TRNA(Pro) + 7 TRNA(Ser) + 4 TRNA(Thr) + TRNA(Trp) + 11 TRNA(Val)  (cytosol)
   Evidence: PMID 14702039, 15164053, 16097034, 1874447, 1998498, 2176490, 2785919, 3170595

23. HMR_5168, EC 3.2.2.19
   664 H2O + 498 ATP + 2 L-Tyrosyl-tRNA(Tyr) + 11 L-Alanyl-tRNA(Ala) + 9 L-Arginyl-tRNA(Arg) + 4 L-Asparaginyl-tRNA(Asn) + 12 L-Aspartyl-tRNA(Asp) + 3 L-Cysteinyl-tRNA(Cys) + 10 Glutaminyl-tRNA + 6 L-Glutamyl-tRNA(Glu) + 10 Glycyl-tRNA(Gly) + 3 L-Histidyl-tRNA(His) + 9 L-Isoleucyl-tRNA(Ile) + 15 L-Leucyl-tRNA(Leu) + 11 L-Lysyl-tRNA(Lys) + 4 L-Methionyl-tRNA(Met) + 6 L-Phenylalanyl-tRNA(Phe) + 12 L-Prolyl-tRNA(Pro) + 8 L-Seryl-tRNA(Ser) + 12 L-Threonyl-tRNA(Thr) + 2 L-Tryptophanyl-tRNA(Trp) + 17 L-Valyl-tRNA(Val) => 498 ADP + 498 Orthophosphate + Reduced Thioredoxin + 2 TRNA(Tyr) + 11 TRNA(Ala) + 9 TRNA(Arg) + 4 TRNA(Asn) + 12 TRNA(Asp) + 3 TRNA(Cys) + 10 TRNA(Gln) + 6 TRNA(Glu) + 10 TRNA(Gly) + 3 TRNA(His) + 9 TRNA(Ile) + 15 TRNA(Leu) + 11 TRNA(Lys) + 4 TRNA(Met) + 6 TRNA(Phe) + 12 TRNA(Pro) + 8 TRNA(Ser) + 12 TRNA(Thr) + 2 TRNA(Trp) + 17 TRNA(Val)  (cytosol)
   Evidence: PMID 10591208, 12032145, 12080052, 15461802, 15489334, 16195549

24. HMR_5172, EC 2.4.2.31
   1400 H2O + 1050 ATP + 13 L-Tyrosyl-tRNA(Tyr) + 22 L-Alanyl-tRNA(Ala) + 12 L-Arginyl-tRNA(Arg) + 12 L-Asparaginyl-tRNA(Asn) + 26 L-Aspartyl-tRNA(Asp) + 6 L-Cysteinyl-tRNA(Cys) + 14 Glutaminyl-tRNA + 15 L-Glutamyl-tRNA(Glu) + 18 Glycyl-tRNA(Gly) + 9 L-Histidyl-tRNA(His) + 12 L-Isoleucyl-tRNA(Ile) + 39 L-Leucyl-tRNA(Leu) + 18 L-Lysyl-tRNA(Lys) + 8 L-Methionyl-tRNA(Met) + 20 L-Phenylalanyl-tRNA(Phe) + 15 L-Prolyl-tRNA(Pro) + 31 L-Seryl-tRNA(Ser) + 25 L-Threonyl-tRNA(Thr) + 7 L-Tryptophanyl-tRNA(Trp) + 28 L-Valyl-tRNA(Val) => 1050 ADP + 1050 Orthophosphate + Primed Glycogenin (Glycogenin-8[1,4-Glc]) + 13 TRNA(Tyr) + 22 TRNA(Ala) + 12 TRNA(Arg) + 12 TRNA(Asn) + 26 TRNA(Asp) + 6 TRNA(Cys) + 14 TRNA(Gln) + 15 TRNA(Glu) + 18 TRNA(Gly) + 9 TRNA(His) + 12 TRNA(Ile) + 39 TRNA(Leu) + 18 TRNA(Lys) + 8 TRNA(Met) + 20 TRNA(Phe) + 15 TRNA(Pro) + 31 TRNA(Ser) + 25 TRNA(Thr) + 7 TRNA(Trp) + 28 TRNA(Val)  (cytosol)
   Evidence: PMID 10395894, 10721716, 15489334, 8602861, 8661012

Subsystem: Protein assembly